MNXR147691: acyl-CoA:sphingosine N-acyltransferase

Reaction: sphing-4-enine-phosphocholine (MNXM1104253) + Acyl-CoA (MNXM729259) = Sphingomyelin (MNXM1107929) + CoA (MNXM727276)
Not balanced or not checked.
Compounds:
- sphing-4-enine-phosphocholine (MNXM1104253; chebi:58906), C23H50N2O5P, charge 1, SMILES CCCCCCCCCCCCC/C=C/[C@@H](O)[C@@H]([NH3+])COP(=O)([O-])OCC[N+](C)(C)C
- Acyl-CoA (MNXM729259; keggC:C00040), C22H35N7O17P3S*, charge 0, SMILES [*]C(=O)SCCNC(=O)CCNC(=O)[C@H](O)C(C)(C)COP(=O)(O)OP(=O)(O)OC[C@H]1O[C@@H](N2C=NC3=C2N=CN=C3N)[C@H](O)[C@@H]1OP(=O)(O)O
- Sphingomyelin (MNXM1107929; keggC:C00550), C24H49N2O6P*, charge 1, SMILES [*]C(=O)N[C@@H](COP(=O)(O)OCC[N+](C)(C)C)[C@H](O)/C=C/CCCCCCCCCCCCC
- CoA (MNXM727276; chebi:57287), C21H32N7O16P3S, charge -4, SMILES CC(C)(COP(=O)([O-])OP(=O)([O-])OC[C@H]1O[C@@H](N2C=NC3=C2N=CN=C3N)[C@H](O)[C@@H]1OP(=O)([O-])[O-])[C@@H](O)C(=O)NCCC(=O)NCCS
EC numbers: 2.3.1.24 (sphingosine N-acyltransferase)

The same reaction in each source database:
- KEGG R02543 (acyl-CoA:sphingosine N-acyltransferase): Acyl-CoA + Sphingosyl-phosphocholine <=> CoA + Sphingomyelin
